Protein: Vax2 (ventral anterior homeobox 2)
Species: Mus musculus
Database: PhosphoSitePlus regulatory sites
Protein type: DNA-binding; Transcription factor
UniProt: Q9WTP9

Modified sites with a known effect (1):
- S170 phosphorylation: RDLEKRAsSSASEAF | function: intracellular localization | note: causes relocalization of Vax2 to cytoplasm;  controls eye developement in mice | PMID 17043310
